Decreased, mevalonate leads to Decreased, cholesterol
Key event relationship 805, AOP-Wiki
Upstream event: Decreased, mevalonate
Downstream event: Decreased, cholesterol

Part of:
- HMG-CoA reductase inhibition leading to decreased fertility (AOP 124)